Tachycardia, Ventricular
Organism: Homo sapiens
Source: DisGeNet, disease

Members (9):
- CASQ2, EPO, KCNJ2, LMNA, NOS3, NPPB, RYR2, SCN5A, TNNT2